Pathway figure: Fenretinide in Cancer and Neurological Disease: A Two-Face Janus Molecule
Paper: Fenretinide in Cancer and Neurological Disease: A Two-Face Janus Molecule. Rosa Luisa Potenza, et al. Int J Mol Sci. 2022 Jul;23(13):7426. PMC9266536, F2

Caption: Schematic diagram of fenretinide activity in neurological diseases. Pointed arrows represent pathway activation, and blunt arrows represent pathway inhibition. Fenretinide activates PKCδ in the mitochondrial signalosome with consequent activation of PDK2, PDHC, TCA and increased ROS production. Low doses of fenretinide induce a moderate increase of intracellular ROS with activation of JNK autophagy pathway. Fenretinide decreases oxidative stress by improving the expression of the transcription factor Nrf2 that promotes the transcription of the antioxidant responsive element (ARE). Fenretinide downregulates the production of proinflammatory cytokines in macrophages by decreasing the AA/DHA ratio and enhancing the expression of PPARγ. Fenretinide binds RBP4 in place of retinol thereby decreasing circulating levels of both retinol and RBP4.
